The OmpO Outer Membrane Porin (OmpO) Family (TC 1.B.86)

Transporter Classification Database family. Class 1: Channels/Pores; subclass 1.B: β-Barrel Porins.

The OmpO Outer Membrane Porin (OmpO) Family Some members of the OmpO family of bacteria play roles in oxidative stress tolerance (Ku et al. 2023; Yang et al. 2025). This has been documented with Stenotrophomonas maltophilia KJ and Xanthomonas fragariae (see references cited above).